Organism: Aliivibrio salmonicida (strain LFI1238) (Vibrio salmonicida (strain LFI1238))

Sub-pathway: L-glutamate and succinate from L-arginine
Step 2 of 5: N-succinylarginine dihydrolase, gene astB (VSAL_II0073), UniProt B6EQ59, EC 3.5.3.23
  N(2)-succinyl-L-arginine + 2 H2O + 2 H(+) = N(2)-succinyl-L-ornithine + 2 NH4(+) + CO2 [RHEA:19533]
  Evidence for the pathway: by sequence model
Step 4 of 5: N-succinylglutamate 5-semialdehyde dehydrogenase, gene astD (VSAL_I2735), UniProt B6EML5, EC 1.2.1.71
  N-succinyl-L-glutamate 5-semialdehyde + NAD(+) + H2O = N-succinyl-L-glutamate + NADH + 2 H(+) [RHEA:10812]
  Function: Catalyzes the NAD-dependent reduction of succinylglutamate semialdehyde into succinylglutamate.
  Evidence for the pathway: by sequence model

Pathway: L-arginine degradation via AST pathway (amino-acid degradation) in Aliivibrio salmonicida (strain LFI1238) (Vibrio salmonicida (strain LFI1238)).
